NDE1 (nudE nuclear distribution gene E homolog 1 (A. nidulans))
Signalling relations curated in SPIKE. Organism: Homo sapiens.

- Interacts with: YWHAZ [PMID 15161933]; ZNF365 (IP) [PMID 16682949]